Heme A biosynthesis in Caulobacter sp. (strain K31)

Class: Porphyrin-containing compound metabolism

Sub-pathway: heme A from heme O
Step 1 of 1: Heme A synthase, gene ctaA (Caul_3028), UniProt B0T0S6, EC 1.17.99.9
  Fe(II)-heme o + 2 A + H2O => Fe(II)-heme a + 2 AH2 [RHEA:63388]
  Cofactors: heme b
  Location: Cell membrane; Multi-pass membrane protein
  Function: Catalyzes the conversion of heme O to heme A by two successive hydroxylations of the methyl group at C8. The first hydroxylation forms heme I, the second hydroxylation results in an unstable dihydroxymethyl group, which spontaneously dehydrates, resulting in the formyl group of heme A.
  Evidence for the pathway: by sequence model
